Complex: SCF(TIR1) ubiquitin ligase complex, variant CUL1-RBX1B-ASK17
Organism: Arabidopsis thaliana
Complex Portal accession: CPX-1551
Also called: CRL1 complex; Cullin-RING Ligase 1 complex; Cullin-RING ubiquitin Ligase 1 complex; Cullin-Really Interesting New Gene E3 Ligase 1; Cullin-RING E3 ubiquitin ligase 1; SCF-TIR1 ubiquitin-ligase complex
Assembly: Heterotetramer

SCF-TIR1 is a member of the SCF (Skp1-Cullin-F-box) E3 ubiquitin ligase family, which catalyse the last step of ubiquitination cascade, promoting transfer of ubiquitin from an E2 enzyme to form a covalent bond with a substrate lysine. It perceives auxin signal and degrades Aux/IAA transcription repressors.

Properties: CUL2 is elongated and functions as a scaffold in the complex. ASK17 binds to the N-terminal region of CUL1 and acts as an adapter recruiting the F-box protein TIR1 which binds to indole-3-acetic acid (IAA) and the substrate, Aux/IAA transcription repressors. RBX1B binds to the C-terminal cullin-homology domain of CUL2 and recruits E2 enzyme. The leucine-rich repeat domain of TIR1 contains an inositol hexakisphosphate co-factor and recognizes auxin and the Aux/IAA polypeptide substrate through a single surface pocket. Anchored to the base of the TIR1 pocket, auxin binds to a partially promiscuous site. Docked on top of auxin, the Aux/IAA substrate peptide occupies the rest of the TIR1 pocket and completely encloses the hormone-binding site. By filling in a hydrophobic cavity at the protein interface, auxin enhances the TIR1-substrate interactions by acting as a molecular glue.

Gene Ontology: response to auxin (GO:0009733); SCF ubiquitin ligase complex (GO:0019005); auxin-activated signaling pathway (GO:0009734)

Components:
- myo-inositol hexakisphosphate (CHEBI:17401), 1 copy
- zinc(2+) (CHEBI:29105), 3 copies
- TIR1 (Protein TRANSPORT INHIBITOR RESPONSE 1, UniProt Q570C0), 1 copy
- CUL1 (Cullin-1, UniProt Q94AH6), 1 copy
- RBX1B (RING-box protein 1b, UniProt Q9M2B0), 1 copy
- ASK17 (SKP1-like protein 17, UniProt Q9SL65), 1 copy

Ligands: indole-3-acetic acid (IAA) (CHEBI:16411)
EC: 2.3.2.27
Evidence: biological system reconstruction evidence based on inference from background scientific knowledge used in manual assertion (ECO:0005547)
References: PMID 21554755, PMID 17410169